Organism: Arabidopsis thaliana
Source: AraCyc 15.0

Steps:
1. a CDP-diacylglycerol + L-serine => CMP + a 3-O-sn-phosphatidyl-L-serine + H+ (EC 2.7.8.8; location: nuclear lumen, endoplasmic reticulum lumen, cytosol)
   enzyme: CDP-diacylglycerol-serine O-phosphatidyltransferase, encoded by AT1G15110.2; evidence: computational, experimental, PMID 21554450
2. a 3-O-sn-phosphatidyl-L-serine + H+ => an L-1-phosphatidylethanolamine + CO2 (EC 4.1.1.65)
   enzyme: phosphatidylserine decarboxylase, encoded by AT4G25970.1; evidence: experimental, PMID 17449644
   enzyme: phosphatidylserine decarboxylase, encoded by AT5G57190.1, AT4G16700.1; evidence: computational, experimental, PMID 17449644

Genes (4): PSS1, PSD3, PSD2, PSD1

Pathway name: phosphatidylethanolamine biosynthesis I

Identifier: PWY-5669
Pathway class: Phosphatidylethanolamine Biosynthesis
Linked pathways: a CDP-diacylglycerol -> CDP-diacylglycerol biosynthesis I; glycerone phosphate -> glycolysis I (from glucose 6-phosphate)
Evidence: experimental
References: PMID 17449644

Summary:
Phospholipids are the major structural components of biological membranes in plants, animals, and yeasts. In plants, phospholipids predominate extra-chloroplast membranes including the plasma membrane, mitochondria membrane, endoplasmic reticulum, and microsomal membrane, with phosphatidylcholine and phosphatidylethanolamine being the major constituents. Phospholipids are mostly synthesized in the endoplasmic reticulum membrane. Once synthesized, they are transported to other phospholipid containing membranes.

There are at least three different pathways contribute to phosphatidylserine biosynthesis, the decarboxylation pathway (depicted here), the phosphoethanolamine transfer pathway (phosphatidylethanolamine biosynthesis II), and the base (head group) exchange reaction (an L-1-phosphatidylethanolamine + L-serine <=> a 3-O-sn-phosphatidyl-L-serine + ethanolamine). The phosphoethanolamine transfer pathway (phosphatidylethanolamine biosynthesis II) is believed to be the major pathway in phosphatidylserine biosynthesis.
